RHEA:35171: novobiocin(in) + H(+)(out) = novobiocin(out) + H(+)(in)

Participants:
- novobiocin [novobiocin(1−)] (inside): CHEBI:71339; formula C31H35N2O11, charge -1; SMILES CO[C@@H]1[C@@H](OC(N)=O)[C@@H](O)[C@H](Oc2ccc3c([O-])c(NC(=O)c4ccc(O)c(CC=C(C)C)c4)c(=O)oc3c2C)OC1(C)C
- H(+) [hydron] (outside): CHEBI:15378; formula H, charge 1; SMILES [H+]
- novobiocin [novobiocin(1−)] (outside): CHEBI:71339; formula C31H35N2O11, charge -1; SMILES CO[C@@H]1[C@@H](OC(N)=O)[C@@H](O)[C@H](Oc2ccc3c([O-])c(NC(=O)c4ccc(O)c(CC=C(C)C)c4)c(=O)oc3c2C)OC1(C)C
- H(+) [hydron] (inside): CHEBI:15378; formula H, charge 1; SMILES [H+]
Reaction SMILES (left to right): CO[C@@H]1[C@@H](OC(N)=O)[C@@H](O)[C@H](OC2=C(C)C3=C(C=C2)C([O-])=C(NC(=O)C2=CC=C(O)C(CC=C(C)C)=C2)C(=O)O3)OC1(C)C.[H+]>>CO[C@@H]1[C@@H](OC(N)=O)[C@@H](O)[C@H](OC2=C(C)C3=C(C=C2)C([O-])=C(NC(=O)C2=CC=C(O)C(CC=C(C)C)=C2)C(=O)O3)OC1(C)C.[H+]
Status: approved, transport across a membrane, chemically balanced.

Literature: PMID:13129936, PMID:20212112
